MNXR163625: intrinsic cysteine-dependent pyridinium-3,5-bisthiocarboxylic acid mononucleotide synthase

Reaction: 2 H(+) + [Protein]-L-cysteine + 5-carboxy-1-(5-O-phospho-beta-D-ribofuranosyl)pyridinium-3-carbonyl adenylate = AMP + [Protein]-S-[5-carboxy-1-(5-O-phosphono-beta-D-ribofuranosyl)pyridin-1-ium-3-carbonyl]-L-cysteine
Mass and charge balanced.
Compounds:
- H(+) (MNXM1; mnx:PROTON), H, charge 1, SMILES [H+]
- [Protein]-L-cysteine (MNXM73306; keggC:C02743), C4H6N2O2S*2, charge 0, SMILES [*]NC(=O)[C@H](CS)NC([*])=O
- 5-carboxy-1-(5-O-phospho-beta-D-ribofuranosyl)pyridinium-3-carbonyl adenylate (MNXM745225; chebi:137355), C22H23N6O17P2, charge -3, SMILES NC1=NC=NC2=C1N=CN2[C@@H]1O[C@H](COP(=O)([O-])OC(=O)C2=CC(C(=O)[O-])=C[N+]([C@@H]3O[C@H](COP(=O)([O-])[O-])[C@@H](O)[C@H]3O)=C2)[C@@H](O)[C@H]1O
- AMP (MNXM728294; chebi:456215), C10H12N5O7P, charge -2, SMILES NC1=NC=NC2=C1N=CN2[C@@H]1O[C@H](COP(=O)([O-])[O-])[C@@H](O)[C@H]1O
- [Protein]-S-[5-carboxy-1-(5-O-phosphono-beta-D-ribofuranosyl)pyridin-1-ium-3-carbonyl]-L-cysteine (MNXM743699; keggC:C21880), C16H19N3O12PS*2, charge 1, SMILES [*]NC(=O)[C@H](CSC(=O)C1=CC(C(=O)O)=C[N+]([C@@H]2O[C@H](COP(=O)(O)O)[C@@H](O)[C@H]2O)=C1)NC([*])=O
EC numbers: 4.4.1.37 (intrinsic cysteine-dependent pyridinium-3,5-bisthiocarboxylic acid mononucleotide synthase)

The same reaction in each source database:
- KEGG R12060: 5-Carboxy-1-(5-O-phospho-beta-D-ribofuranosyl)pyridin-1-ium-3-carbonyl adenylate + [Protein]-L-cysteine <=> AMP + [Protein]-S-[5-carboxy-1-(5-O-phosphono-beta-D-ribofuranosyl)pyridin-1-ium-3-carbonyl]-L-cysteine
